Compound: Bulbocapnine
KEGG compound C09367

[Properties]
* Formula: C19H19NO4
* Exact mass: 325.1314
* Mol weight: 325.36

[Classification]
* Phytochemical compounds > Alkaloids > Alkaloids derived from tyrosine > Isoquinoline alkaloids

[Cross-references]
* CAS: 298-45-3
* PubChem: 11558
* KNApSAcK: C00001824
* NIKKAJI: J9.359I
